FYVE, RhoGEF and PH domain-containing protein 6 (gene FGD6, UniProt Q6ZV73, HMDBP08395, locus 12q22); also called Zinc finger FYVE domain-containing protein 24

Organism: Homo sapiens
Location: Cytoplasm; Cytoplasm (Probable); cytoskeleton (Probable)
General function: Involved in Rho guanyl-nucleotide exchange factor activity
Specific function: May activate CDC42, a member of the Ras-like family of Rho- and Rac proteins, by exchanging bound GDP for free GTP. May play a role in regulating the actin cytoskeleton and cell shape
Domains: PH (PF00169), FYVE (PF01363), RhoGEF (PF00621)

Associated metabolites
Guanosine triphosphate

Gene Ontology
Component: cell part; intracellular
Function: cation binding; rho guanyl-nucleotide exchange factor activity; ras guanyl-nucleotide exchange factor activity; small gtpase regulator activity; gtpase regulator activity; nucleoside-triphosphatase regulator activity; enzyme regulator activity; zinc ion binding; transition metal ion binding; binding; metal ion binding; ion binding
Process: regulation of cellular process; regulation of biological process; biological regulation; regulation of cell communication; regulation of signal transduction; regulation of small gtpase mediated signal transduction; regulation of ras protein signal transduction; regulation of rho protein signal transduction

References
PMID 14702039, PMID 15489334, PMID 18669648, PMID 19690332, PMID 17974005, PMID 10718198